Candidate Homo sapiens genes, from OCR of the figure and alias matching: ERF, MAPK6, TF, MYB

Caption: The schematic representation of the hypothetical signaling pathway activated under PEG-6000 treatment in Saragolla and Svevo cultivars. In this pathway, Ca2+ concentration in the chloroplast stroma has an important impact on cytosolic MAPK3/6 phosphorylation by altering stomatal closure. In the Saragolla, a plastid-derived factor is most likely not active, thereby leading to an over-expression of MAPK3/6, which alters its kinase activity, leading to the promotion of partial stomatal opening. This eventually results in (almost) unchanged levels of transcription factors ERF109 and MYB60. The image (in the left) of the wheat seedling representing the presumed site of the hypothetical signaling pathway (outlined in red) (inspired by Teardo et al. [53])
Paper: Effect of Polyethylene Glycol-Simulated Drought Stress on Stomatal Opening in “Modern” and “Ancient” Wheat Varieties. Ilva Licaj, et al. Plants (Basel). 2024 Jun;13(11). PMC11174684, F5
Pathway figure: Schematic representation of the hypothetical signaling pathway activated under PEG-6000 treatment in Saragolla and Svevo cultivars
